Organism: Afipia carboxidovorans (strain ATCC 49405 / DSM 1227 / KCTC 32145 / OM5) (Oligotropha carboxidovorans)

Member: Thymidylate synthase, gene thyA (OCAR_5276), UniProt B6JB67, EC 2.1.1.45
  dUMP + (6R)-5,10-methylene-5,6,7,8-tetrahydrofolate = 7,8-dihydrofolate + dTMP [RHEA:12104]
  Location: Cytoplasm
  Function: Catalyzes the reductive methylation of 2'-deoxyuridine-5'-monophosphate (dUMP) to 2'-deoxythymidine-5'-monophosphate (dTMP) while utilizing 5,10-methylenetetrahydrofolate (mTHF) as the methyl donor and reductant in the reaction, yielding dihydrofolate (DHF) as a by-product. This enzymatic reaction provides an intracellular de novo source of dTMP, an essential precursor for DNA biosynthesis.
  Evidence for the pathway: by sequence model

Pathway: dTTP biosynthesis (pyrimidine metabolism) in Afipia carboxidovorans (strain ATCC 49405 / DSM 1227 / KCTC 32145 / OM5) (Oligotropha carboxidovorans).
